Polypeptide chain elongation in Candida albicans (strain SC5314 / ATCC MYA-2876) (Yeast)

Class: Protein biosynthesis

Member: Elongation factor 3, gene CEF3 (CAALFM_C501580CA), UniProt P25997, EC 3.6.4.-
  ATP + H2O = ADP + phosphate + H(+) [RHEA:13065]
  Location: Cytoplasm
  Evidence for the pathway: curator inference
Member: Elongation factor G, mitochondrial, gene MEF1 (CAALFM_C113060CA), UniProt Q5AL45
  Location: Mitochondrion
  Function: Mitochondrial GTPase that catalyzes the GTP-dependent ribosomal translocation step during translation elongation. During this step, the ribosome changes from the pre-translocational (PRE) to the post-translocational (POST) state as the newly formed A-site-bound peptidyl-tRNA and P-site-bound deacylated tRNA move to the P and E sites, respectively. Catalyzes the coordinated movement of the two tRNA molecules, the mRNA and conformational changes in the ribosome.
  Evidence for the pathway: by sequence model
